MNXR175989: soluble quinoprotein glucose dehydrogenase

Reaction: aldehydo-D-glucose (MNXM1364062) + Acceptor (MNXM8975) = D-glucono-1,5-lactone (MNXM1369177) + a reduced two electron carrier (MNXM36)
Not balanced or not checked.
EC numbers: 1.1.99.35 (soluble quinoprotein glucose dehydrogenase)

The same reaction in each source database:
- ModelSEED rxn21645 (soluble quinoprotein glucose dehydrogenase; D-glucose:acceptor oxidoreductase; RXN-11334.c; glucose dehydrogenase (PQQ-dependent); sGDH; soluble glucose dehydrogenase): Acceptor + D-Glucose = Gluconolactone + Donor-H2
